Compound: N-Hydroxy-L-phenylalanine
KEGG compound C19712
Also called: 2-(Hydroxyamino)-3-phenylpropanoate

## Properties
- Formula: C9H11NO3
- Exact mass: 181.0739
- Mol weight: 181.19

## Reactions
- L-Phenylalanine + Oxygen + [Reduced NADPH---hemoprotein reductase] <=> N-Hydroxy-L-phenylalanine + [Oxidized NADPH---hemoprotein reductase] + H2O (R09579, EC 1.14.14.40)
- N-Hydroxy-L-phenylalanine + Oxygen + [Reduced NADPH---hemoprotein reductase] <=> N,N-Dihydroxy-L-phenylalanine + [Oxidized NADPH---hemoprotein reductase] + H2O (R09580, EC 1.14.14.40)

## Pathways
- Cyanoamino acid metabolism (map00460)
- Metabolic pathways (map01100)
- Biosynthesis of secondary metabolites (map01110)

## Cross-references
- PubChem: 135626180
